# STAC
Organism: Homo sapiens
Identifier: Q99469
Protein name: SH3 and cysteine-rich domain-containing protein

Regulation collected from pathway and interaction resources:
1. Binding partners, no direction known: YWHAE [DOMINO, HINT, IntAct, Lit-BM-17; PMID 16260042, 33961781]

Intercellular roles and location: intracellular, ion channel, plasma membrane, transporter